A KEGG ortholog group

## Reactions catalysed
- Dimethylallyl diphosphate + 2 Isopentenyl diphosphate <=> 2 Diphosphate + 2-cis,6-cis-Farnesyl diphosphate (R09633)

## Pathways
- Terpenoid backbone biosynthesis (map00900)
- Biosynthesis of secondary metabolites (map01110)
- Microbial metabolism in diverse environments (map01120)

## Functional classification
- Enzymes > 2. Transferases > 2.5  Transferring alkyl or aryl groups, other than methyl groups > 2.5.1  Transferring alkyl or aryl groups, other than methyl groups (only sub-subclass identified to date) > 2.5.1.92  this ortholog

The ortholog described above: (2Z,6Z)-farnesyl diphosphate synthase
KEGG ortholog K15887
Symbol: ZFPS
EC: 2.5.1.92

## References
- Sallaud C et al. A novel pathway for sesquiterpene biosynthesis from Z,Z-farnesyl pyrophosphate in the wild tomato Solanum habrochaites. Plant Cell 21:301-17 (2009) doi:10.1105/tpc.107.057885
